MNXR173417: R05998

Reaction: a ganglioside GD1b (d18:1(4E)) + N-acetyl-alpha-neuraminate = a ganglioside GT1b (d18:1(4E)) + H2O
Not balanced or not checked.
Compounds:
- a ganglioside GD1b (d18:1(4E)) (MNXM1103866; chebi:87785), C67H111N4O39*, charge -2, SMILES [*]C(=O)N[C@@H](CO[C@@H]1O[C@H](CO)[C@@H](O[C@@H]2O[C@H](CO)[C@H](O[C@@H]3O[C@H](CO)[C@H](O)[C@H](O[C@@H]4O[C@H](CO)[C@H](O)[C@H](O)[C@H]4O)[C@H]3NC(C)=O)[C@H](O[C@]3(C(=O)[O-])C[C@H](O)[C@@H](NC(C)=O)[C@H]([C@H](O)[C@@H](CO)O[C@]4(C(=O)[O-])C[C@H](O)[C@@H](NC(C)=O)[C@H]([C@H](O)[C@H](O)CO)O4)O3)[C@H]2O)[C@H](O)[C@H]1O)[C@H](O)/C=C/CCCCCCCCCCCCC
- N-acetyl-alpha-neuraminate (MNXM1106048; chebi:58770), C11H18NO9, charge -1, SMILES CC(=O)N[C@H]1[C@H]([C@H](O)[C@H](O)CO)O[C@@](O)(C(=O)[O-])C[C@@H]1O
- a ganglioside GT1b (d18:1(4E)) (MNXM732820; chebi:78452), C78H127N5O47*, charge -3, SMILES [*]C(=O)N[C@@H](CO[C@@H]1O[C@H](CO)[C@@H](O[C@@H]2O[C@H](CO)[C@H](O[C@@H]3O[C@H](CO)[C@H](O)[C@H](O[C@@H]4O[C@H](CO)[C@H](O)[C@H](O[C@]5(C(=O)[O-])C[C@H](O)[C@@H](NC(C)=O)[C@H]([C@H](O)[C@H](O)CO)O5)[C@H]4O)[C@H]3NC(C)=O)[C@H](O[C@]3(C(=O)[O-])C[C@H](O)[C@@H](NC(C)=O)[C@H]([C@H](O)[C@@H](CO)O[C@]4(C(=O)[O-])C[C@H](O)[C@@H](NC(C)=O)[C@H]([C@H](O)[C@H](O)CO)O4)O3)[C@H]2O)[C@H](O)[C@H]1O)[C@H](O)/C=C/CCCCCCCCCCCCC
- H2O (WATER; mnx:WATER), H2O, charge 0, SMILES [H]O[H]
EC numbers: 3.2.1.18 (exo-alpha-sialidase)

The same reaction in each source database:
- ModelSEED rxn15517 (R05998): H2O + GT1b = GD1b + N-Acetyl-alpha-neuraminate
